A compound

## Properties
Formula: C22H28O8
Exact mass: 420.1784
Mol weight: 420.45

## Classification
Phytochemical compounds > Terpenoids > Sesquiterpenoids (C15) > Germacrenes

The compound described above: Hiyodorilactone A
KEGG compound C09475

## Cross-references
CAS: 38458-58-1
PubChem: 11666
ChEBI: 5740
KNApSAcK: C00003299
J-GLOBAL: J16.510G
